Gluconeogenesis in Mycolicibacterium smegmatis (strain ATCC 700084 / mc(2)155) (Mycobacterium smegmatis)

Class: Carbohydrate biosynthesis

Member: Phosphoenolpyruvate carboxykinase [GTP], gene pckG (MSMEG_0255), UniProt A0QP32, EC 4.1.1.32
  oxaloacetate + GTP = phosphoenolpyruvate + GDP + CO2 [RHEA:10388]
  Cofactors: Mn(2+)
  Location: Cytoplasm
  Evidence for the pathway: by sequence model
Member: Glucose-6-phosphate isomerase, gene pgi (MSMEG_5541), UniProt A0R3N9, EC 5.3.1.9
  alpha-D-glucose 6-phosphate = beta-D-fructose 6-phosphate [RHEA:11816]
  Location: Cytoplasm
  Evidence for the pathway: by sequence model
